Compound: [Protein]-(Z)-2-aminobutenoate
KEGG compound C22956

Reactions
- [Protein]-L-threonine <=> [Protein]-(Z)-2-aminobutenoate + H2O (R13369, EC 3.13.2.4)
- [Protein]-(Z)-2-aminobutenoate + [Protein]-L-cysteine <=> [Protein] with 3-methyllanthionine crosslink (R13370, EC 3.13.2.4)
